DAGLA
Type: protein
Organism: Homo sapiens
Identifier: Q9Y4D2
Protein name: Diacylglycerol lipase-alpha

Targets:
1. DAGLA up-regulates the quantity of 2-arachidonoylglycerol (small molecule) by chemical modification. PMID 26787883
2. DAGLA down-regulates the quantity of 1,2-diacyl-sn-glycerol (small molecule) by chemical modification. PMID 26787883